Pathway: UDP-N-acetyl-alpha-D-glucosamine biosynthesis
Organism: Cutibacterium acnes (strain DSM 16379 / KPA171202) (Propionibacterium acnes)

Class: Nucleotide-sugar biosynthesis

Sub-pathway: N-acetyl-alpha-D-glucosamine 1-phosphate from alpha-D-glucosamine 6-phosphate (route II)
Step 2 of 2: Bifunctional protein GlmU, gene glmU (PPA0530), UniProt Q6AAD3, EC 2.7.7.23, 2.3.1.157
  alpha-D-glucosamine 1-phosphate + acetyl-CoA = N-acetyl-alpha-D-glucosamine 1-phosphate + CoA + H(+) [RHEA:13725]
  N-acetyl-alpha-D-glucosamine 1-phosphate + UTP + H(+) = UDP-N-acetyl-alpha-D-glucosamine + diphosphate [RHEA:13509]
  Cofactors: Mg(2+)
  Location: Cytoplasm
  Evidence for the pathway: by sequence model

Sub-pathway: UDP-N-acetyl-alpha-D-glucosamine from N-acetyl-alpha-D-glucosamine 1-phosphate
Step 1 of 1: Bifunctional protein GlmU, gene glmU (PPA0530), UniProt Q6AAD3, EC 2.7.7.23, 2.3.1.157
  alpha-D-glucosamine 1-phosphate + acetyl-CoA = N-acetyl-alpha-D-glucosamine 1-phosphate + CoA + H(+) [RHEA:13725]
  N-acetyl-alpha-D-glucosamine 1-phosphate + UTP + H(+) = UDP-N-acetyl-alpha-D-glucosamine + diphosphate [RHEA:13509]
  Cofactors: Mg(2+)
  Location: Cytoplasm
  Evidence for the pathway: by sequence model
